Left side:
- an N(4)-{beta-D-GlcNAc-(1->2)-alpha-D-Man-(1->3)-[beta-D-GlcNAc-(1->2)-alpha-D-Man-(1->6)]-beta-D-Man-(1->4)-beta-D-GlcNAc-(1->4)-[alpha-L-Fuc-(1->6)]-beta-D-GlcNAc}-L-asparaginyl-[protein]: GENERIC:13532; reactive part an N(4)-{beta-D-GlcNAc-(1->2)-alpha-D-Man-(1->3)-[beta-D-GlcNAc-(1->2)-alpha-D-Man-(1->6)]-beta-D-Man-(1->4)-beta-D-GlcNAc-(1->4)-[alpha-L-Fuc-(1->6)]-beta-D-GlcNAc}-L-Asn residue (CHEBI:137207)
- UDP-N-acetyl-alpha-D-glucosamine [UDP-N-acetyl-α-D-glucosamine(2−)]: CHEBI:57705; formula C17H25N3O17P2, charge -2; SMILES CC(=O)N[C@H]1[C@@H](OP(=O)([O-])OP(=O)([O-])OC[C@H]2O[C@@H](n3ccc(=O)[nH]c3=O)[C@H](O)[C@@H]2O)O[C@H](CO)[C@@H](O)[C@@H]1O
Right side:
- an N(4)-{beta-D-GlcNAc-(1->2)-alpha-D-Man-(1->3)-[beta-D-GlcNAc-(1->4)]-[beta-D-GlcNAc-(1->2)-alpha-D-Man-(1->6)]-beta-D-Man-(1->4)-beta-D-GlcNAc-(1->4)-[alpha-L-Fuc-(1->6)]-beta-D-GlcNAc}-L-asparaginyl-[protein]: GENERIC:20274; reactive part an N(4)-{beta-D-GlcNAc-(1->2)-alpha-D-Man-(1->3)-[beta-D-GlcNAc-(1->4)]-[beta-D-GlcNAc-(1->2)-alpha-D-Man-(1->6)]-beta-D-Man-(1->4)-beta-D-GlcNAc-(1->4)-[alpha-L-Fuc-(1->6)]-beta-D-GlcNAc}-L-Asn residue (CHEBI:233533)
- UDP [UDP(3−)]: CHEBI:58223; formula C9H11N2O12P2, charge -3; SMILES O=c1ccn([C@@H]2O[C@H](COP(=O)([O-])OP(=O)([O-])[O-])[C@@H](O)[C@H]2O)c(=O)[nH]1
- H(+) [hydron]: CHEBI:15378; formula H, charge 1; SMILES [H+]
Reaction SMILES (left to right): *N[C@@H](CC(=O)N[C@@H]1O[C@H](CO[C@]2([H])O[C@@H](C)[C@@H](O)[C@@H](O)[C@@H]2O)[C@@H](O[C@@H]2O[C@H](CO)[C@@H](O[C@@H]3O[C@H](CO[C@H]4O[C@H](CO)[C@@H](O)[C@H](O)[C@@H]4O[C@@H]4O[C@H](CO)[C@@H](O)[C@H](O)[C@H]4NC(C)=O)[C@@H](O)[C@H](O[C@H]4O[C@H](CO)[C@@H](O)[C@H](O)[C@@H]4O[C@@H]4O[C@H](CO)[C@@H](O)[C@H](O)[C@H]4NC(C)=O)[C@@H]3O)[C@H](O)[C@H]2NC(C)=O)[C@H](O)[C@H]1NC(C)=O)C(*)=O.CC(=O)N[C@H]1[C@@H](OP(=O)([O-])OP(=O)([O-])OC[C@H]2O[C@@H](N3C=CC(=O)NC3=O)[C@H](O)[C@@H]2O)O[C@H](CO)[C@@H](O)[C@@H]1O>>*N[C@@H](CC(=O)N[C@@H]1O[C@H](CO[C@]2([H])O[C@@H](C)[C@@H](O)[C@@H](O)[C@@H]2O)[C@@H](O[C@@H]2O[C@H](CO)[C@@H](O[C@@H]3O[C@H](CO[C@H]4O[C@H](CO)[C@@H](O)[C@H](O)[C@@H]4O[C@@H]4O[C@H](CO)[C@@H](O)[C@H](O)[C@H]4NC(C)=O)[C@@H](O[C@@H]4O[C@H](CO)[C@@H](O)[C@H](O)[C@H]4NC(C)=O)[C@H](O[C@H]4O[C@H](CO)[C@@H](O)[C@H](O)[C@@H]4O[C@@H]4O[C@H](CO)[C@@H](O)[C@H](O)[C@H]4NC(C)=O)[C@@H]3O)[C@H](O)[C@H]2NC(C)=O)[C@H](O)[C@H]1NC(C)=O)C(*)=O.O=C1C=CN([C@@H]2O[C@H](COP(=O)([O-])OP(=O)([O-])[O-])[C@@H](O)[C@H]2O)C(=O)N1.[H+]
Status: approved, chemically balanced.

Enzymes curated in Swiss-Prot (3 proteins, 3 organisms):
- Homo sapiens (Human): MGAT3, Beta-1,4-mannosyl-glycoprotein 4-beta-N-acetylglucosaminyltransferase (Q09327; physiological direction left-to-right; experimental; PMID:37632720)
- Mus musculus (Mouse): Mgat3, Beta-1,4-mannosyl-glycoprotein 4-beta-N-acetylglucosaminyltransferase (Q10470; physiological direction left-to-right; by similarity)
- Rattus norvegicus (Rat): Mgat3, Beta-1,4-mannosyl-glycoprotein 4-beta-N-acetylglucosaminyltransferase (Q02527; physiological direction left-to-right; by similarity)

Literature: PMID:37620302, PMID:37632720, PMID:35393560

These participants make up RHEA:83967: an N(4)-{beta-D-GlcNAc-(1->2)-alpha-D-Man-(1->3)-[beta-D-GlcNAc-(1->2)-alpha-D-Man-(1->6)]-beta-D-Man-(1->4)-beta-D-GlcNAc-(1->4)-[alpha-L-Fuc-(1->6)]-beta-D-GlcNAc}-L-asparaginyl-[protein] + UDP-N-acetyl-alpha-D-glucosamine = an N(4)-{beta-D-GlcNAc-(1->2)-alpha-D-Man-(1->3)-[beta-D-GlcNAc-(1->4)]-[beta-D-GlcNAc-(1->2)-alpha-D-Man-(1->6)]-beta-D-Man-(1->4)-beta-D-GlcNAc-(1->4)-[alpha-L-Fuc-(1->6)]-beta-D-GlcNAc}-L-asparaginyl-[protein] + UDP + H(+)
